Relations of Homo sapiens DRD4 in Comparative Toxicogenomics Database, through Pathway Commons
This database curates links between chemicals and genes. Its gene-to-gene pairs are inferred by rule, often only because both genes are linked to the same chemical, so the cited papers may not show a direct effect.

DRD4 has its expression controlled by NOG [PMID 27188386].
DRD4 has its state changed by CALY [PMID 30102254, 30753204, 31323226]; CAT [PMID 11435997, 30102254, 31323226]; CYP2D6 [PMID 26763401, 30102254, 31323226]; DISC1 [PMID 26754951, 30102254, 31323226]; GDNF [PMID 12213621, 30102254, 31323226]; HMOX1 [PMID 18799798, 30102254, 31323226]; SLC18A2 [PMID 18533268, 29908239, 30102254, 31323226]; SLC22A3 [PMID 9830022, 20858707, 30102254, 31323226]; SLC29A4 [PMID 20858707, 30102254, 31323226]; SLC6A3 [PMID 11719704, 16005927, 17250655, 18614672, 19032594, 20875051 and 7 more]; SNCA [PMID 17131421, 19032594, 22319455, 27026137, 30102254, 31323226]; TH [PMID 10661506, 19815691, 21310168, 30102254, 31323226]; TNF [PMID 14999072, 30102254, 31323226]; TRAP1 [PMID 22319455, 30102254, 31323226]; VDR [PMID 27450565, 30102254, 31323226].
DRD4 is affected by 3,4-methylenedioxymethamphetamine [PMID 29458138]; 4,4'-sulfonyldiphenol [PMID 33476716]; Resveratrol [PMID 23557933]; aristolochic acid A [PMID 33212167]; benzo[a]pyrene [PMID 27901495, 32234424]; cisplatin [PMID 27392435]; clozapine [PMID 31323226]; dopamine; dorsomorphin [PMID 27188386]; endocannabinoid [PMID 30102254]; fucoxanthin [PMID 31323226]; haloperidol [PMID 23611293]; hydralazine [PMID 17183730]; mercury dibromide [PMID 26272509, 27188386]; methylmercury chloride [PMID 28001369]; nemonapride; niclosamide [PMID 36318118]; phenylmercury acetate [PMID 26272509, 27188386]; ropinirole; spiperone; temozolomide [PMID 31758290]; trichostatin A [PMID 24935251, 26272509, 27188386]; valproic acid [PMID 17183730, 23179753, 24383497, 26272509, 27188386, 28001369 and 1 more].